7,8-diacetoxy-4-methylcoumarin
organism not stated, Comparative Toxicogenomics Database, MeSH C114369

Interactions in context:
- CALR protein affects the reaction [TNF protein promotes the reaction [7,8-diacetoxy-4-methylcoumarin results in increased abundance of Nitric Oxide]] (PMID 20188080)
- 7,8-diacetoxy-4-methylcoumarin inhibits the reaction [TNF protein results in increased secretion of IL6 protein] (PMID 20188080)
- [N-(3-(aminomethyl)benzyl)acetamidine results in decreased activity of NOS2 protein] inhibits the reaction [TNF protein promotes the reaction [7,8-diacetoxy-4-methylcoumarin results in increased abundance of Nitric Oxide]] (PMID 20188080)
- TNF protein promotes the reaction [7,8-diacetoxy-4-methylcoumarin results in increased abundance of Nitric Oxide] (PMID 20188080)

Effects on cell and tissue processes:
- 7,8-diacetoxy-4-methylcoumarin results in increased angiogenesis (PMID 24103856)
